Kir4.1-beta-dystroglycan complex
Organism: Rattus norvegicus
Source: CORUM 5.0

Subunits:
- Dag1
- Kcnj10